Decreased, GnRH pulsatility/release leading to estradiol availability, increased via impaired ovulation
Adverse outcome pathway 566, AOP-Wiki. Short name: Decreased GnRH release leading to increased E2

Abstract:
Due to the multiplicity of possible MIEs (Kisspeptin decrease, gamma-aminobutyric acid-ergic (GABAergic) modulation, neuropeptides and vasopressin role, etc.), it was decided to develop this AOP starting from the common relevant KE, the reduced availability of GnRH at pituitary level. However, discussion on plausible MIEs is included under Annex B.4.
Ovarian hormones regulate normal human endometrial cell proliferation, regeneration and function and therefore they are implicated in endometrial carcinogenesis directly or via influencing other hormones and metabolic pathways. The role of unopposed estrogen in the pathogenesis of EC has received considerable attention, together with other hormones, such as androgens and GnRH.
One of the key homeostatic hormonal loops in this system is provided by the ovarian hormones, E2 and P4, that modulate the activity of the neuronal network controlling the release of GnRH. The hypothalamic GnRH neurons release GnRH in an episodic manner into the pituitary portal circulation to generate distinct pulses of luteinising hormone (LH) and follicle-stimulating hormone (FSH) throughout the ovarian cycle. Thus, the brain and pituitary produce an on-going pulsatile pattern of gonadotropin secretion that slows on oestrous to allow appropriate follicular development and a surge pattern of secretion at mid-cycle to initiate ovulation.
Numerous studies have reported that the oestrous-stage decline in LH pulse frequency results from the post-ovulatory secretion of P4 (Soules et al., 1984; Smith et al., 1989; Goodman 2015) and the administration of P4 was found to dramatically slow GnRH pulse generator activity in the mouse (McQuillan et al., 2019). Thus, it seems very likely that P4 is the key gonadal hormone exerting a negative feedback influence upon the pulse generator during the cycle and does so to bring about the post-ovulatory slowing of pulsatility.
As follicles grow, estrogen synthesis increases in the female ovary. This in turn promotes GnRH pulses in the hypothalamus. GnRH binds to its receptor expressed by pituitary gonadotropic cells and induces the release of 2 gonadotropins, LH and FSH. In turn, LH and FSH stimulate gametogenesis and steroidogenesis in the gonads (Duffy et al., 2018). An LH surge is needed and responsible for the downstream pathways that induce ovulation; this includes resumption of meiosis in the oocyte and cellular changes that allow rupture of the follicle to release the egg for fertilisation. It increases intrafollicular proteolytic enzymes, weakening the wall of the ovary and allowing for passage of the mature follicle (Robker et al., 2018).
The suppression of GnRH availability, due to the impairment of regulatory systems or destruction of the peptide, results in a failure of response to pre-ovulatory level of estrogen to produce LH surges. Without the LH surge, the downstream pathways are not able to function and as a result ovulation does not occur. If the LH surge is delayed, then ovulation may be delayed as well and fails to occur within the correct time window. This can have a negative impact on the reproductive health of females and perturb the oestrous cycle.
In most cases, if ovulation is blocked or delayed, the ratio of estradiol/progesterone (E2/P4) remains high due to lack of P4 increase that is initiated after ovulation. As a result, ovarian and circulating steroid hormone levels remain in the ‘pre-ovulatory’ state, i.e. high E2, and low P4. In addition, with ovulation disruption, formation of corpus lutea is delayed or inhibited. This overall disrupts the cycle and can lead to persistent oestrous.
Persistent oestrous is characterised by the lack of corpus lutea formation, and observation of cysts and antral follicles. Morphologically, it is demonstrated by persistent vaginal cornification (PVC). It is considered persistent if at least two cycles were perturbed with the appearance of PVC (Finch, 2014; Stewart et al., 2022). A prolonged increased circulating E2/P4 ratio leads to an increase of E2 bioavailability in a variety of estrogenic-responsive organs, including the uterus due to insufficient counterbalance by P4. However, compensatory mechanisms (e.g. intracrine networks) may differ across different tissues. The degree to which E2/P4 ratio should increase to overwhelm these compensatory responses has not been established.

Events in order:
1. Key event: Decreased, GnRH pulsatility/release [cellular level]
2. Key event: Decreased, LH Surge [cellular level]
3. Key event: Impaired ovulation [organ level]
4. Key event: Increased plasma estradiol to progesterone ratio (estrogen dominance/unopposed estrogen) [organ level]
5. Key event: Estradiol availability, increased [tissue level]
6. Adverse outcome: Persistent vaginal cornification [tissue level]

Causal links:
- Decreased, GnRH pulsatility/release leads to Decreased, LH Surge (adjacent, evidence high, quantitative understanding high)
- Decreased, LH Surge leads to Impaired ovulation (adjacent, evidence high, quantitative understanding high)
- Impaired ovulation leads to Increased plasma estradiol to progesterone ratio (estrogen dominance/unopposed estrogen) (adjacent, evidence moderate, quantitative understanding moderate)
- Increased plasma estradiol to progesterone ratio (estrogen dominance/unopposed estrogen) leads to Estradiol availability, increased (adjacent)
- Increased plasma estradiol to progesterone ratio (estrogen dominance/unopposed estrogen) leads to Persistent vaginal cornification (adjacent)

Taxa (evidence): mammals
Life stages: Adults
Sex: Male, Female

Development strategy:
Please refer to the EFSA Scientific Opinion for an overview of the Context and Strategy of the AOP development.

Regulatory relevance (Persistent vaginal cornification):
Persistent vaginal cornification is an adverse outcome monitored in Endocrine Disruptor Screening Program (EDSP) protocol (US EPA 1998; OECD 2001).

Domain of applicability:
Sex Applicability: Males and Females
Taxonomic Applicablity: Restricted to mammals.
Life Stages Applicability: Adulthood.

Weight of evidence:
KER title | Biological Plausibility | Empirical Support[KT1] | Essentiality | Brief Explanation (summary)
KER 1: KE1 => KE2 reduced GnRH availability pulsatory release leads to decrease/delayed LH surge | H | H | H | Biological Plausibility. There is an extensive understanding based on extensive previous documentation and broad acceptance that LH surge depends by GnRH release and availability, it is considered a consolidated scientific concept with a well-established mechanistic basis. As consequence, the KER is considered a high biological plausible KER. Empirical Support. There are multiple studies showing dependent change in both events following exposure to a range of specific stressors i.e., atrazine, tributyltin (TBT), endopeptidases, GABA modulators and light stimulation. Also, the available evidence support a concordance in terms of temporal, dose- response and incidence with no or few critical data gaps or conflicting data (see section “empirical evidence” of this KER). The empirical support was therefore considered high. Essentiality. There is enough direct evidence supporting the essentiality of the current KE, blocking the GnRH receptor with a competitive antagonist led to a full blockage of the LH surge in ewes (Karsch et al., 1997) and rats (Wu, 1997 and Lasdun, 1089). Moreover, different studies demonstrates that the selective deletion of estrogen receptor alpha from kisspeptin neurons (neurons that innervates the GnRH neurons) as well lesions of the AVPv nucleus, resulted in an abolishment of the LH surge leading to persistent estrous (Dubois, 2015). As a matter of facts, estrogens are acting on the kisspeptin neurons, the GnRh neurons have not the estrogen receptor. Indirect evidence (i.e., Goodman 2015) is also available. The essentiality is therefore weighted as high.
KER 2: KE2 => KE3: Reduced LH surge leads to delayed ovulation | H | H | H | Biological Plausibility. The biological plausibility of this KERs is linked to the physiological role of LH in mammals which is a consolidated scientific concept (dogma). The biological plausibility is therefore high. Empirical support. There are multiple studies showing dependent change in both events following exposure to a range of specific stressors i.e., atrazine, TCDD, PFOS, and GnRH antagonists. Also, the available evidence (see section “empirical evidence” of this KER) supports a concordance in terms of temporal, dose- response and incidence with no or few critical data gaps or conflicting data. The empirical support was therefore considered high. Essentiality. KO animal models were used to demonstrate that both LH and the LHCGR is necessary to trigger ovulation. This is also corroborated by the evidence that LH or LHCGR mutations found in women from different families presents lack of ovulation and issue on menstrual cycle. Therefore, there is enough direct evidence supporting the essentiality of this KEs. The essentiality is considered high.
KER3 – KE3 => KE4: Delayed ovulation leads to estrogen dominance | H | M | M | Biological Plausibility. The biological plausibility of this KERs is linked to the physiology of reproductive system. Being a consolidated scientific concept, the biological plausibility is high. Empirical support. There are few studies showing dependent change in both events. Moreover, the analytical methods used to measure the levels of hormones in plasma, make difficult a comparison of the E2/P4 (Estradiol/Progesteron) ratio among different studies. The empirical support was therefore considered moderate. Essentiality. From the biological perspective it is well established that a lack of ovulation perturbs the estrous cycle due to the absence of the expected increase in progesterone secretion with the formation of corpus lutea. This alters the balance between estrogens and progesterone expected after ovulation. However, it is noted that the empirical evidence found in support of the current AOP development, clearly reported that in the knockout strains of LHβ or its receptor LHCGR, where the ovulation was found to be destroyed, both estradiol and progesterone are decreased in the serum or ovary. This evidence is not supporting the essentiality of this KEs and its impact on the later KE in this AOP i.e., estrogen dominance. The essentiality is therefore weighted as moderate.

Known modulating factors:
Modulating Factor (MF) | Influence or Outcome | KER(s) involved
| |

References:
Dubois SL, Acosta-Martínez M, DeJoseph MR, Wolfe A, Radovick S, Boehm U, Urban JH and Levine JE, 2015. Positive, but not negative feedback actions of estradiol in adult female mice require estrogen receptor α in kisspeptin neurons. Endocrinology, 156:1111-1120. doi: 10.1210/en.2014-1851
Duffy DM, Ko C, Jo M, Brannstrom M and Curry TE, 2019. Ovulation: Parallels With Inflammatory Processes. Endocr Rev, 40:369-416. doi: 10.1210/er.2018-00075
Finch CE, 2014. The menopause and aging, a comparative perspective. J Steroid Biochem Mol Biol, 142:132-141. doi: 10.1016/j.jsbmb.2013.03.010
Karsch FJ, Bowen JM, Caraty A, Evans NP and Moenter SM, 1997. Gonadotropin-releasing hormone requirements for ovulation. Biol Reprod, 56:303-309. doi: 10.1095/biolreprod56.2.303
Lasdun A, Reznik S, Molineaux CJ and Orlowski M, 1989. Inhibition of endopeptidase 24.15 slows the in vivo degradation of luteinizing hormone-releasing hormone. J Pharmacol Exp Ther, 251:439-447
McQuillan HJ, Han SY, Cheong I and Herbison AE, 2019. GnRH Pulse Generator Activity Across the Estrous Cycle of Female Mice. Endocrinology, 160:1480-1491. doi: 10.1210/en.2019-00193
Robker RL, Hennebold JD and Russell DL, 2018. Coordination of Ovulation and Oocyte Maturation: A Good Egg at the Right Time. Endocrinology, 159:3209-3218. doi: 10.1210/en.2018-00485
Stewart CA, Stewart MD, Wang Y, Mullen RD, Kircher BK, Liang R, Liu Y and Behringer RR, 2022. Chronic Estrus Disrupts Uterine Gland Development and Homeostasis. Endocrinology, 163. doi: 10.1210/endocr/bqac011
Wu TJ, Pierotti AR, Jakubowski M, Sheward WJ, Glucksman MJ, Smith AI, King JC, Fink G and Roberts JL, 1997. Endopeptidase EC 3.4.24.15 presence in the rat median eminence and hypophysial portal blood and its modulation of the luteinizing hormone surge. J Neuroendocrinol, 9:813-822. doi: 10.1046/j.1365-2826.1997.00637.x